NPEPL1 (Homo sapiens): relations recorded in Comparative Toxicogenomics Database

NPEPL1 is affected by 2,2',4,4'-Tetrabromodiphenyl ether [PMID 31675489]; 2-methylcholine [PMID 21179406]; 4,4'-sulfonyldiphenol [PMID 34186270]; Aflatoxin B2 alpha [PMID 30157460]; CH-223191 [PMID 28655636]; Copper [PMID 24690739]; Selenium [PMID 19244175]; Vitamin E [PMID 19244175]; acrylamide [PMID 32763439]; aristolochic acid A [PMID 33212167]; avobenzone [PMID 31016361]; azoxystrobin [PMID 33512557]; benzo[a]pyrene [PMID 27901495]; bisphenol A [PMID 25047013, 34186270, 34947998, 37894381]; butan-1-ol [PMID 29432896]; cisplatin [PMID 27392435]; disulfiram [PMID 24690739]; ethyl methanesulfonate [PMID 23649840]; ivermectin [PMID 32959892]; lithium chloride [PMID 23527032]; methylmercury chloride [PMID 28001369]; ozone [PMID 35430440]; picoxystrobin [PMID 33512557]; silicon dioxide [PMID 25895662]; temozolomide [PMID 31758290].
NPEPL1 is affected by thapsigargin [PMID 22378314]; uranium atom [PMID 15672453]; valproic acid [PMID 24383497, 25979313, 29154799].